Adozelesin (USAN/INN)
KEGG drug D02773

Properties:
Formula: C30H22N4O4
Exact mass: 502.1641
Mol weight: 502.52

Efficacy:
Antineoplastic

Targets:
DNA

Comment:
Duocarmycin synthesized analog

Cross-references:
CAS: 110314-48-2
PubChem: 17396931
LigandBox: D02773
NIKKAJI: J459.788E
